MNXR184426: 2-haloacid dehalogenase (configuration-retaining)

Reaction: R-2-Haloacids (MNXM681038) + H2O (WATER) = Halide (MNXM727919) + (R)-2-Hydroxyacid (MNXM729444)
Not balanced or not checked.
Compounds:
- R-2-Haloacids (MNXM681038; seedM:cpd28019), C2H2O2*2, charge 0, SMILES [*]C([*])C(=O)O
- H2O (WATER; mnx:WATER), H2O, charge 0, SMILES [H]O[H]
- Halide (MNXM727919; seedM:cpd11684), *, charge 0, SMILES [*]
- (R)-2-Hydroxyacid (MNXM729444; seedM:cpd12118), C2H2O3*, charge -1, SMILES [*][C@@H](O)C(=O)[O-]
EC numbers: 3.8.1.11 (2-haloacid dehalogenase (configuration-retaining))

The same reaction in each source database:
- ModelSEED rxn42113: H2O + R-2-Haloacids = H+ + Halide + (R)-2-Hydroxyacid
